Pectin degradation locus of Segatella copri DSM 18205 (PUL0770)

Experimentally studied polysaccharide utilization locus (dbCAN-PUL).
Substrate: Pectin
Direction: degradation
Organism: Segatella copri DSM 18205
Genome: NZ_CP102288.1, 864253-876017
Loci: NQ544_03475-NQ544_03510
Evidence: RNA-seq, qRT-PCR, gas chromatography and mass spectrometry, thin layer chromatography
PMID: 39636128
CAZyme families: GH51_1

Genes in order:

NQ544_RS03475, 1-2022 (-): transketolase family protein
NQ544_RS03480, 2129-3703 (-): CAZyme, GH51_1
NQ544_RS03485, 3783-5375 (-): xylulokinase
NQ544_RS03490 (araA), 5457-6998 (-): L-arabinose isomerase
NQ544_RS03495, 7065-7763 (-): L-ribulose-5-phosphate 4-epimerase
NQ544_RS03500, 7791-8471 (-): signal transduction protein, NUDIX
NQ544_RS03505, 8670-10394 (-): transporter, TC 2.A.21.3.19
NQ544_RS03510, 10578-11765 (-): aldose epimerase family protein